Reduced rubredoxin (cpd11651) in ModelSEED biochemistry

Synonyms: reduced [rubredoxin]

KEGG C00340; BiGG rbrdxRD

Formed in:
- Reduced rubredoxin [inside] <=> Reduced rubredoxin [outside] (rxn32000)
Consumed in:
- NAD + Reduced rubredoxin <=> NADH + H+ + Oxidized rubredoxin (rxn06071, EC 1.18.1.1, 1.18.1.3)
- NADP + Reduced rubredoxin <=> NADPH + H+ + Oxidized rubredoxin (rxn06072, EC 1.18.1.4)
- O2 + Reduced rubredoxin + RH <=> H2O + 1-Alcohol + Oxidized rubredoxin (rxn06148, EC 1.14.15.3)
- O2 + Octane + Reduced rubredoxin <=> H2O + 1-Octanol + Oxidized rubredoxin (rxn06268, EC 1.14.15.3)
- O2 + 2,5-Diketocamphane + Reduced rubredoxin <=> H2O + 5-Oxo-1,2-campholide + Oxidized rubredoxin (rxn06589, EC 1.14.15.2)
- O2 + o-Xylene + Reduced rubredoxin <=> H2O + 2-Methylbenzyl alcohol + Oxidized rubredoxin (rxn06922, EC 1.14.15.-)
- O2 + p-Xylene + Reduced rubredoxin <=> H2O + 4-Tolylcarbinol + Oxidized rubredoxin (rxn06923, EC 1.14.15.-)
- O2 + m-Xylene + Reduced rubredoxin <=> H2O + 3-methylbenzylalcohol + Oxidized rubredoxin (rxn06924, EC 1.14.15.-)
- 2 H+ + O2- + Reduced rubredoxin <=> H2O2 + Oxidized rubredoxin (rxn06958, EC 1.15.1.2)
- O2 + Carboxylic acid + Reduced rubredoxin <=> H2O + Oxidized rubredoxin + omega-Hydroxy fatty acid (rxn14197, EC 1.14.15.3)
- O2 + Reduced rubredoxin + Fatty acid <=> H2O + Oxidized rubredoxin + omega-Hydroxy fatty acid (rxn39289)
- NAD + 2 Reduced rubredoxin <=> NADH + H+ + 2 Oxidized rubredoxin (rxn39316)
- NADP + 2 Reduced rubredoxin <=> NADPH + H+ + 2 Oxidized rubredoxin (rxn39317)
- O2 + 2 H+ + Octane + 2 Reduced rubredoxin <=> H2O + 1-Octanol + 2 Oxidized rubredoxin (rxn49275)